Candidate Homo sapiens genes, from OCR of the figure and alias matching: HMGB1, IFNAR1, FADD, TAB2, TAB1, RIPK1, MLKL, CXCL1, CXCL2, TRADD, TRAF2, CYLD, RIPK3, TLR3, TLR4, DAPK1, NLRP3, ZBP1, PPM1B

Caption: Molecular mechanisms of TNF‐induced necroptosis. A variety of signals may initiate necroptosis, and tumour necrosis factor (TNF) remains the most principal trigger of necroptosis. Upon stimulation of TNF, TNFR1 recruits TRADD and binds with RIPK1 to form complex I, including TRAF2, cIAP1/2, IKK and TAK1 complexes. In complex I, the M1‐Ubi of RIPK1 activates NF‐κB signalling pathway, which is regulated by M1‐Ubi enzyme complex LUBAC and the deubiquitinating complex CYLD. On the contrary, K63 ubiquitination mediates RIPK1 activation and subsequent cell death signalling, which is inhibited by ABIN‐1 and A20 or facilitated by PELI1. Activated RIPK1 connects with FADD and caspase‐8 to assemble into complex II, where caspase‐8 cleaves RIPK1 and triggers apoptosis. When caspase‐8 is inhibited, RIPK1 interacts with RIPK3 to form the RIPK1‐RIPK3 complex. Multiple ubiquitination of RIPK3 modulated by A20, CHIP and PARK2 can suppress RIPK1‐RIPK3 complex formation. Furthermore, RIPK1 and RIPK3 phosphorylate each other and create complex called ‘necrosome’. In necrosome, MK2 and DAPK1 act as negative regulators of RIPK1 to dampen necroptosis, and Ppm1b is identified as a RIPK3 phosphatase that prevents necroptosis through dephosphorylating RIPK3. During necroptosis, RIPK3 phosphorylates MLKL, which triggers its oligomerization and conveys to plasma membrane to form defined pores that induce plasma membrane permeabilization, resulting in the release of cellular contents including damage‐associated molecular patterns (DAMPs), cytokines and chemokines to execute inflammation
Paper: Roles of necroptosis in alcoholic liver disease and hepatic pathogenesis. Ying Zhou, et al. Cell Prolif. 2022 Mar;55(3):e13193. PMC8891559, F1
Pathway figure: Necroptosis in alcoholic liver disease and hepatic pathogenesis
